MNXR159494: Tripeptide transport

Reaction: Lysine-glutamine-glycine tripeptide (MNXM1093318) [side 1] + H(+) (MNXM1) [side 1] + ADP (MNXM40333) [side 1] + phosphate (MNXM9) [side 1] = Lysine-glutamine-glycine tripeptide (MNXM1093318) [side 2] + ATP (MNXM3) [side 1] + H2O (WATER) [side 1]
Mass and charge balanced. Transport between compartments.

The same reaction in each source database:
- BiGG LYSGLUGLYtr (Tripeptide transport): ADP C10H12N5O10P2 [cytosol] + H+ [cytosol] + Phosphate [cytosol] + Lysine-glutamine-glycine tripeptide [cytosol] = ATP C10H12N5O13P3 [cytosol] + H2O H2O [cytosol] + Lysine-glutamine-glycine tripeptide [extracellular]
